Signal
Organism: Homo sapiens
Source: UniProt keyword, keyword

Members (3609):
1. 113, 2, A1BG, A2M, A2ML1, A8MTW9, A8MUN3, AADACL2, ABHD15, ABHD18, ABI3BP, ACAN, ACE, ACE2, ACHE, ACP2, ACP3, ACP4, ACP5, ACP7, ACR, ACRBP, ACRV1, ACTR3C, ACVR1, ACVR1B, ACVR1C, ACVR2A, ACVR2B, ACVRL1, ADA2, ADAM10, ADAM11, ADAM12, ADAM15, ADAM17, ADAM18, ADAM19, ADAM2, ADAM20, ADAM21, ADAM22, ADAM23, ADAM28, ADAM29, ADAM30, ADAM32, ADAM33, ADAM7, ADAM8
2. ADAM9, ADAMDEC1, ADAMTS1, ADAMTS10, ADAMTS12, ADAMTS13, ADAMTS14, ADAMTS15, ADAMTS16, ADAMTS17, ADAMTS18, ADAMTS19, ADAMTS2, ADAMTS20, ADAMTS3, ADAMTS4, ADAMTS5, ADAMTS6, ADAMTS7, ADAMTS8, ADAMTS9, ADAMTSL1, ADAMTSL2, ADAMTSL3, ADAMTSL4, ADAMTSL5, ADCYAP1, ADCYAP1R1, ADGRA2, ADGRA3, ADGRB1, ADGRB2, ADGRB3, ADGRD1, ADGRE1, ADGRE2, ADGRE3, ADGRE4P, ADGRE5, ADGRF1, ADGRF3, ADGRF4, ADGRF5, ADGRG1, ADGRG2, ADGRG3, ADGRG4, ADGRG5, ADGRG6, ADGRG7
3. ADGRL1, ADGRL2, ADGRL3, ADGRL4, ADGRV1, ADIPOQ, ADM, ADM2, ADM5, ADPGK, AEBP1, AFM, AFP, AGA, AGER, AGPAT1, AGPAT2, AGR2, AGR3, AGRN, AGRP, AGT, AHSG, AJAP1, ALB, ALCAM, ALK, ALKAL1, ALKAL2, ALPG, ALPI, ALPL, ALPP, AMBN, AMBP, AMELX, AMELY, AMH, AMHR2, AMIGO1, AMIGO2, AMIGO3, AMN, AMTN, AMY1A, AMY1B, AMY1C, AMY2A, AMY2B, ANG
4. ANGPT1, ANGPT2, ANGPT4, ANGPTL1, ANGPTL2, ANGPTL3, ANGPTL4, ANGPTL5, ANGPTL6, ANGPTL7, ANGPTL8, ANOS1, ANTXR1, ANTXR2, ANTXRL, AOAH, AOC1, APCDD1, APCDD1L, APCS, APELA, APLN, APLP1, APLP2, APOA1, APOA2, APOA4, APOA5, APOB, APOC1, APOC2, APOC3, APOC4, APOD, APOE, APOF, APOH, APOL1, APOL4, APOM, APOO, APP, ARB2A, AREG, ARHGAP36, ARMH4, ARSA, ARSB, ARSD, ARSF
5. ARSG, ARSI, ARSJ, ARSK, ARSL, ART1, ART3, ART4, ART5, ARTN, ASAH1, ASIP, ASPN, ASTL, ASTN1, ASTN2, ATP6AP1, ATP6AP2, ATRAID, ATRN, ATRNL1, AVP, AXL, AZGP1, AZU1, B2M, BACE1, BACE2, BAGE, BAGE2, BAGE3, BAGE4, BAGE5, BAMBI, BCAM, BCAN, BCHE, BDNF, BGLAP, BGN, BLTP2, BMP1, BMP10, BMP15, BMP2, BMP3, BMP4, BMP5, BMP6, BMP7
6. BMP8A, BMP8B, BMPER, BMPR1A, BMPR1B, BMPR2, BOC, BPHL, BPI, BPIFA1, BPIFA2, BPIFA3, BPIFA4P, BPIFB1, BPIFB2, BPIFB3, BPIFB4, BPIFB6, BPIFC, BRINP1, BRINP2, BRINP3, BSG, BSPH1, BST1, BTBD17, BTBD6, BTC, BTD, BTLA, BTN1A1, BTN2A1, BTN2A2, BTN2A3P, BTN3A1, BTN3A2, BTN3A3, BTNL10P, BTNL3, BTNL8, BTNL9, C11orf24, C11orf87, C14orf93, C15orf61, C16orf89, C17orf58, C17orf67, C17orf99, C19orf18
7. C1QA, C1QB, C1QC, C1QL1, C1QL2, C1QL3, C1QL4, C1QTNF1, C1QTNF12, C1QTNF2, C1QTNF3, C1QTNF4, C1QTNF5, C1QTNF6, C1QTNF7, C1QTNF8, C1QTNF9, C1QTNF9B, C1R, C1RL, C1S, C1orf159, C1orf54, C2, C20orf204, C2orf66, C2orf92, C3, C3orf80, C3orf85, C4A, C4B, C4BPA, C4BPB, C5, C5orf46, C6, C6orf120, C6orf15, C7, C8A, C8B, C8G, C9, CA11, CA12, CA14, CA4, CA6, CA9
8. CACHD1, CACNA2D1, CACNA2D2, CACNA2D3, CACNA2D4, CADM1, CADM2, CADM3, CADM4, CALCA, CALCB, CALCR, CALCRL, CALR, CALR3, CALU, CAMP, CANX, CARTPT, CASQ1, CASQ2, CASR, CATSPERD, CATSPERE, CATSPERG, CBLIF, CBLN1, CBLN2, CBLN3, CBLN4, CCBE1, CCDC107, CCDC126, CCDC134, CCDC194, CCDC3, CCDC47, CCDC80, CCER2, CCK, CCL1, CCL11, CCL13, CCL14, CCL15, CCL16, CCL17, CCL18, CCL19, CCL2
9. CCL20, CCL21, CCL22, CCL23, CCL24, CCL25, CCL26, CCL27, CCL28, CCL3, CCL3L1, CCL4, CCL4L1, CCL5, CCL7, CCL8, CCN1, CCN2, CCN3, CCN4, CCN5, CCN6, CCR7, CD101, CD109, CD14, CD160, CD163, CD163L1, CD164, CD164L2, CD177, CD180, CD19, CD1A, CD1B, CD1C, CD1D, CD1E, CD2, CD200, CD200R1, CD200R1L, CD22, CD226, CD24, CD244, CD247, CD248, CD27
10. CD274, CD276, CD28, CD300A, CD300C, CD300E, CD300H, CD300LB, CD300LD, CD300LD-AS1, CD300LF, CD300LG, CD302, CD320, CD33, CD34, CD3D, CD3E, CD3G, CD4, CD40, CD44, CD46, CD47, CD48, CD5, CD52, CD55, CD58, CD59, CD5L, CD6, CD68, CD7, CD79A, CD79B, CD80, CD83, CD84, CD86, CD8A, CD8B, CD8B2, CD93, CD96, CD99, CD99L2, CDCP1, CDCP2, CDH1
11. CDH10, CDH11, CDH12, CDH13, CDH15, CDH16, CDH17, CDH18, CDH19, CDH2, CDH20, CDH22, CDH23, CDH24, CDH26, CDH3, CDH4, CDH5, CDH6, CDH7, CDH8, CDH9, CDHR1, CDHR2, CDHR3, CDHR4, CDHR5, CDNF, CDON, CDSN, CEACAM1, CEACAM16, CEACAM18, CEACAM19, CEACAM20, CEACAM21, CEACAM3, CEACAM4, CEACAM5, CEACAM6, CEACAM7, CEACAM8, CECR9, CEL, CELA1, CELA2A, CELA2B, CELA3A, CELA3B, CELF2-AS1
12. CELSR1, CELSR2, CELSR3, CEMIP, CER1, CERCAM, CES1, CES1P1, CES2, CES3, CES4A, CES5A, CETP, CFB, CFC1, CFC1B, CFD, CFH, CFHR1, CFHR2, CFHR3, CFHR4, CFHR5, CFI, CFP, CGA, CGB1, CGB2, CGB7, CGB8, CGREF1, CHAD, CHADL, CHGA, CHGB, CHI3L1, CHI3L2, CHIA, CHID1, CHIT1, CHL1, CHODL, CHRD, CHRDL1, CHRDL2, CHRNA1, CHRNA10, CHRNA2, CHRNA3, CHRNA4
13. CHRNA5, CHRNA6, CHRNA7, CHRNA9, CHRNB1, CHRNB2, CHRNB3, CHRNB4, CHRND, CHRNE, CHRNG, CILP, CILP2, CIROP, CIROZ, CIST1, CLCA1, CLCA2, CLCA4, CLCC1, CLCF1, CLEC11A, CLEC14A, CLEC18A, CLEC18B, CLEC18C, CLEC19A, CLEC20A, CLEC3A, CLEC3B, CLGN, CLMP, CLPS, CLPSL1, CLPSL2, CLSTN1, CLSTN2, CLSTN3, CLTRN, CLU, CLUL1, CMA1, CNDP1, CNPY2, CNPY3, CNPY4, CNTFR, CNTN1, CNTN2, CNTN3
14. CNTN4, CNTN5, CNTN6, CNTNAP1, CNTNAP2, CNTNAP3, CNTNAP3B, CNTNAP4, CNTNAP5, COCH, COL10A1, COL11A1, COL11A2, COL12A1, COL14A1, COL15A1, COL16A1, COL18A1, COL19A1, COL1A1, COL1A2, COL20A1, COL21A1, COL22A1, COL24A1, COL26A1, COL27A1, COL28A1, COL2A1, COL3A1, COL4A1, COL4A2, COL4A3, COL4A4, COL4A5, COL4A6, COL5A1, COL5A2, COL5A3, COL6A1, COL6A2, COL6A3, COL6A5, COL6A6, COL7A1, COL8A1, COL8A2, COL9A1, COL9A2, COL9A3
15. COLEC10, COLEC11, COLGALT1, COLGALT2, COLQ, COMP, CORT, CP, CPA1, CPA2, CPA3, CPA4, CPA5, CPA6, CPAMD8, CPB1, CPB2, CPD, CPE, CPED1, CPM, CPN1, CPN2, CPO, CPQ, CPVL, CPXM1, CPXM2, CPZ, CR1, CR1L, CR2, CRB1, CRB2, CRB3, CREG1, CREG2, CRELD1, CRELD2, CRH, CRHBP, CRHR1, CRHR2, CRIM1, CRIPTO, CRISP1, CRISP2, CRISP3, CRISPLD1, CRISPLD2
16. CRLF1, CRLF2, CRP, CRTAC1, CRTAM, CRTAP, CSAG1, CSF1, CSF1R, CSF2, CSF2RA, CSF2RB, CSF3, CSF3R, CSH1, CSH2, CSHL1, CSMD1, CSN1S1, CSN2, CSN3, CSPG4, CSPG5, CST1, CST11, CST2, CST3, CST4, CST5, CST6, CST7, CST8, CST9, CST9L, CST9LP1, CSTL1, CTBS, CTHRC1, CTLA4, CTNS, CTRB1, CTRB2, CTRC, CTRL, CTSA, CTSB, CTSC, CTSD, CTSE, CTSF
17. CTSG, CTSH, CTSK, CTSL, CTSO, CTSS, CTSV, CTSW, CTSZ, CUBN, CUTA, CUZD1, CX3CL1, CXADR, CXCL1, CXCL10, CXCL11, CXCL12, CXCL13, CXCL14, CXCL16, CXCL17, CXCL2, CXCL3, CXCL5, CXCL6, CXCL8, CXCL9, CXorf66, CYB5D2, CYP2C18, CYP2R1, CYP2W1, CYP39A1, CYTL1, CYYR1, DAG1, DAND5, DCBLD1, DCBLD2, DCC, DCD, DCHS1, DCN, DCT, DDOST, DDR1, DDR2, DEFA1B, DEFA3
18. DEFA4, DEFA5, DEFA6, DEFB1, DEFB103B, DEFB104A, DEFB105A, DEFB106B, DEFB107B, DEFB108A, DEFB108B, DEFB109B, DEFB109C, DEFB109D, DEFB110, DEFB112, DEFB113, DEFB114, DEFB115, DEFB116, DEFB118, DEFB119, DEFB121, DEFB123, DEFB124, DEFB125, DEFB126, DEFB127, DEFB128, DEFB129, DEFB130A, DEFB130B, DEFB131A, DEFB131B, DEFB132, DEFB133, DEFB134, DEFB135, DEFB136, DEFB4A, DGCR2, DHCR24, DHH, DHRS11, DHRS13, DHRS4L2, DHRS7, DHRS7C, DHRS9, DIPK2A
19. DIPK2B, DKK1, DKK2, DKK3, DKK4, DKKL1, DLK1, DLK2, DLL1, DLL3, DLL4, DMBT1, DMKN, DMP1, DNAJB11, DNAJB9, DNAJC1, DNAJC10, DNAJC16, DNAJC3, DNASE1, DNASE1L1, DNASE1L2, DNASE1L3, DNASE2, DNASE2B, DNER, DPEP1, DPEP2, DPEP3, DPP7, DPT, DRAXIN, DSC1, DSC2, DSC3, DSCAM, DSCAML1, DSE, DSEL, DSG1, DSG2, DSG3, DSG4, DSPP, DUOX1, DUOX2, EBI3, ECM1, ECM2
20. ECRG4, ECSCR, EDAR, EDDM13, EDDM3A, EDDM3B, EDEM2, EDEM3, EDIL3, EDN1, EDN2, EDN3, EDNRA, EDNRB, EFEMP1, EFEMP2, EFNA1, EFNA2, EFNA3, EFNA4, EFNA5, EFNB1, EFNB2, EFNB3, EGF, EGFL6, EGFL7, EGFL8, EGFLAM, EGFR, EIF2AK3, ELANE, ELAPOR1, ELAPOR2, ELFN1, ELFN2, ELN, ELSPBP1, EMB, EMC1, EMC10, EMC7, EMCN, EMID1, EMILIN1, EMILIN2, EMILIN3, ENAM, ENDOD1, ENDOU
21. ENG, ENHO, ENPP2, ENPP4, ENPP5, ENPP6, ENPP7, ENTPD5, ENTREP1, EOGT, EPCAM, EPCIP, EPDR1, EPGN, EPHA1, EPHA10, EPHA2, EPHA3, EPHA4, EPHA5, EPHA6, EPHA7, EPHA8, EPHB1, EPHB2, EPHB3, EPHB4, EPHB6, EPO, EPOR, EPPIN, EPX, EPYC, EQTN, ERBB2, ERBB3, ERBB4, EREG, ERFE, ERLEC1, ERMAP, ERN1, ERN2, ERO1A, ERO1B, ERP27, ERP29, ERP44, ERV3-1, ERVFC1
22. ERVFRD-1, ERVH48-1, ERVK-19, ERVK-21, ERVK-25, ERVK-6, ERVK-8, ERVK-9, ERVMER34-1, ERVS71-1, ERVV-1, ERVV-2, ERVW-1, ESAM, ESM1, EVA1C, EVC2, EVI2A, EVI2B, EXOC3-AS1, EYS, F10, F11, F11R, F12, F13B, F2, F2R, F2RL1, F2RL2, F2RL3, F3, F5, F7, F8, F9, FAM171A1, FAM171A2, FAM171B, FAM174A, FAM174B, FAM174C, FAM180A, FAM180B, FAM187A, FAM187B, FAM209A, FAM209B, FAM20A, FAM237A
23. FAM237B, FAM24A, FAM24B, FAM3A, FAM3B, FAM3C, FAM3D, FAS, FAT1, FAT2, FAT3, FAT4, FBLN1, FBLN2, FBLN5, FBLN7, FBN1, FBN2, FBN3, FCAMR, FCAR, FCER1A, FCER1G, FCGBP, FCGR1A, FCGR1BP, FCGR2A, FCGR2B, FCGR2C, FCGR3A, FCGR3B, FCGRT, FCMR, FCN1, FCN2, FCN3, FCRL1, FCRL2, FCRL3, FCRL4, FCRL5, FCRL6, FCRLA, FCRLB, FDCSP, FETUB, FGA, FGB, FGF10, FGF17
24. FGF18, FGF19, FGF21, FGF22, FGF23, FGF3, FGF4, FGF5, FGF6, FGF7, FGF8, FGFBP1, FGFBP2, FGFBP3, FGFR1, FGFR2, FGFR3, FGFR4, FGFRL1, FGG, FGL1, FGL2, FIBIN, FJX1, FKBP10, FKBP11, FKBP14, FKBP2, FKBP7, FKBP9, FLRT1, FLRT2, FLRT3, FLT1, FLT3, FLT3LG, FLT4, FMOD, FN1, FNDC1, FNDC10, FNDC4, FNDC7, FOLR1, FOLR2, FOLR3, FOXRED2, FRAS1, FREM1, FREM2
25. FREM3, FRRS1L, FRZB, FSHB, FSHR, FST, FSTL1, FSTL3, FSTL4, FSTL5, FTCDNL1, FUCA1, FUCA2, FURIN, FXYD1, FXYD3, FXYD4, FXYD5, FXYD6, FXYD6P3, FZD1, FZD10, FZD2, FZD3, FZD4, FZD5, FZD6, FZD7, FZD8, FZD9, GAA, GABBR1, GABBR2, GABRA1, GABRA2, GABRA3, GABRA4, GABRA5, GABRA6, GABRB1, GABRB2, GABRB3, GABRD, GABRE, GABRG1, GABRG2, GABRG3, GABRP, GABRQ, GABRR1
26. GABRR2, GABRR3, GAL, GALC, GALNS, GALP, GANAB, GAS1, GAS6, GASK1A, GAST, GATD1, GBA1, GC, GCG, GCGR, GDF1, GDF10, GDF11, GDF15, GDF2, GDF3, GDF5, GDF6, GDF7, GDF9, GDNF, GFOD1, GFOD2, GFRA1, GFRA2, GFRA3, GFRA4, GFRAL, GFY, GGH, GGT2P, GH1, GH2, GHDC, GHR, GHRH, GHRHR, GHRL, GINM1, GIP, GIPR, GKN1, GKN2, GKN3P
27. GLA, GLB1, GLB1L, GLB1L2, GLG1, GLIPR1, GLIPR1L1, GLMP, GLP1R, GLRA1, GLRA2, GLRA3, GLRB, GLT1D1, GLYCAM1, GM2A, GML, GNAS, GNLY, GNPTG, GNRH1, GNRH2, GNS, GP1BA, GP1BB, GP2, GP5, GP6, GP9, GPA33, GPAT4, GPC1, GPC2, GPC3, GPC4, GPC5, GPC6, GPHA2, GPHB5, GPIHBP1, GPLD1, GPNMB, GPR107, GPR108, GPR158, GPR15LG, GPR179, GPR180, GPR37, GPR37L1
28. GPR83, GPRC5B, GPRC5C, GPRC6A, GPX3, GPX5, GPX6, GPX7, GREM1, GREM2, GREP1, GRIA1, GRIA2, GRIA3, GRIA4, GRID1, GRID2, GRIK1, GRIK2, GRIK3, GRIK4, GRIK5, GRIN1, GRIN2A, GRIN2B, GRIN2C, GRIN2D, GRIN3A, GRIN3B, GRM1, GRM2, GRM3, GRM4, GRM5, GRM6, GRM7, GRM8, GRN, GRP, GSN, GUCA2A, GUCA2B, GUCY2C, GUCY2D, GUCY2F, GUSB, GYPA, GYPB, GYPE, GZMA
29. GZMB, GZMH, GZMK, GZMM, H6PD, HABP2, HAMP, HAPLN2, HAPLN3, HAPLN4, HAVCR1, HAVCR2, HBEGF, HCG22, HCRT, HCST, HDHD5, HEG1, HEPACAM, HEPACAM2, HEPH, HEPHL1, HERVK, HEXA, HEXB, HFE, HGF, HGFAC, HHIP, HHIPL1, HHIPL2, HHLA1, HHLA2, HIDE1, HJV, HLA-A, HLA-B, HLA-C, HLA-DMA, HLA-DMB, HLA-DOA, HLA-DOB, HLA-DPA1, HLA-DPB1, HLA-DQA1, HLA-DQA2, HLA-DQB1, HLA-DQB2, HLA-DRA, HLA-DRB1
30. HLA-DRB3, HLA-DRB4, HLA-DRB5, HLA-E, HLA-F, HLA-G, HLA-H, HMCN1, HMCN2, HMSD, HP, HPR, HPSE, HPSE2, HPX, HRC, HRG, HS3ST1, HSD11B1L, HSD17B11, HSD17B13, HSD17B6, HSP90B1, HSPA13, HSPA5, HSPG2, HTN1, HTN3, HTR2C, HTR3A, HTR3B, HTR3C, HTR3D, HTR3E, HTRA1, HTRA3, HTRA4, HYAL1, HYAL2, HYAL3, HYOU1, IAPP, IBSP, ICAM1, ICAM2, ICAM3, ICAM4, ICAM5, ICOS, ICOSLG
31. IDS, IDUA, IFI30, IFNA10, IFNA13, IFNA14, IFNA16, IFNA17, IFNA2, IFNA21, IFNA4, IFNA5, IFNA6, IFNA7, IFNA8, IFNAR1, IFNAR2, IFNB1, IFNE, IFNG, IFNGR1, IFNGR2, IFNK, IFNL1, IFNL2, IFNL3, IFNL4, IFNLR1, IFNW1, IGDCC3, IGDCC4, IGF1, IGF1R, IGF2, IGF2R, IGFALS, IGFBP1, IGFBP2, IGFBP3, IGFBP4, IGFBP5, IGFBP6, IGFBP7, IGFBPL1, IGFL1, IGFL2, IGFL3, IGFL4, IGFLR1, IGHV1-18
32. IGHV1-2, IGHV1-24, IGHV1-3, IGHV1-38-4, IGHV1-45, IGHV1-46, IGHV1-58, IGHV1-69, IGHV1-69-2, IGHV1-69D, IGHV1-8, IGHV2-26, IGHV2-5, IGHV2-70, IGHV2-70D, IGHV3-11, IGHV3-13, IGHV3-15, IGHV3-16, IGHV3-20, IGHV3-21, IGHV3-23, IGHV3-30, IGHV3-30-3, IGHV3-30-5, IGHV3-33, IGHV3-35, IGHV3-38, IGHV3-38-3, IGHV3-43, IGHV3-43D, IGHV3-48, IGHV3-49, IGHV3-53, IGHV3-64, IGHV3-64D, IGHV3-66, IGHV3-7, IGHV3-72, IGHV3-73, IGHV3-74, IGHV3-9, IGHV4-28, IGHV4-30-2, IGHV4-30-4, IGHV4-31, IGHV4-34, IGHV4-38-2, IGHV4-39, IGHV4-4
33. IGHV4-59, IGHV4-61, IGHV5-10-1, IGHV5-51, IGHV6-1, IGHV7-4-1, IGHV7-81, IGHV8-51-1, IGIP, IGKV1-12, IGKV1-13, IGKV1-16, IGKV1-17, IGKV1-27, IGKV1-33, IGKV1-37, IGKV1-39, IGKV1-5, IGKV1-6, IGKV1-8, IGKV1-9, IGKV1D-12, IGKV1D-13, IGKV1D-16, IGKV1D-17, IGKV1D-33, IGKV1D-37, IGKV1D-39, IGKV1D-42, IGKV1D-43, IGKV1D-8, IGKV2-24, IGKV2-28, IGKV2-29, IGKV2-30, IGKV2-40, IGKV2D-24, IGKV2D-26, IGKV2D-28, IGKV2D-29, IGKV2D-30, IGKV2D-40, IGKV3-11, IGKV3-15, IGKV3-20, IGKV3-7, IGKV3D-11, IGKV3D-15, IGKV3D-20, IGKV3D-7
34. IGKV4-1, IGKV5-2, IGKV6-21, IGKV6D-21, IGKV6D-41, IGLL1, IGLL5, IGLON5, IGLV1-36, IGLV1-40, IGLV1-44, IGLV1-47, IGLV1-50, IGLV1-51, IGLV10-54, IGLV11-55, IGLV2-11, IGLV2-14, IGLV2-18, IGLV2-23, IGLV2-33, IGLV2-8, IGLV3-1, IGLV3-10, IGLV3-12, IGLV3-16, IGLV3-19, IGLV3-21, IGLV3-22, IGLV3-25, IGLV3-27, IGLV3-32, IGLV3-9, IGLV4-3, IGLV4-60, IGLV4-69, IGLV5-37, IGLV5-39, IGLV5-45, IGLV5-48, IGLV5-52, IGLV6-57, IGLV7-43, IGLV7-46, IGLV8-61, IGLV9-49, IGSF1, IGSF10, IGSF11, IGSF21
35. IGSF3, IGSF6, IGSF8, IGSF9, IGSF9B, IHH, IL10, IL10RA, IL10RB, IL11, IL11RA, IL12A, IL12B, IL12RB1, IL12RB2, IL13, IL13RA1, IL13RA2, IL15, IL15RA, IL17A, IL17B, IL17C, IL17D, IL17F, IL17RA, IL17RB, IL17RC, IL17RD, IL17RE, IL17REL, IL18BP, IL18R1, IL18RAP, IL19, IL1R1, IL1R2, IL1RAP, IL1RAPL1, IL1RAPL2, IL1RL1, IL1RL2, IL1RN, IL2, IL20, IL20RA, IL20RB, IL21, IL21R, IL22
36. IL22RA1, IL22RA2, IL23A, IL23R, IL24, IL25, IL26, IL27, IL27RA, IL2RA, IL2RB, IL2RG, IL3, IL31, IL31RA, IL32, IL34, IL3RA, IL4, IL4I1, IL4R, IL5, IL5RA, IL6, IL6R, IL6ST, IL7, IL7R, IL9, IL9R, ILDR1, ILDR2, IMPG1, IMPG2, INHA, INHBA, INHBB, INHBC, INHBE, INS, INSL3, INSL4, INSL5, INSL6, INSR, INSRR, IRX2-DT, ISLR, ISLR2, ISM1
37. ISM2, ITFG1, ITGA1, ITGA10, ITGA11, ITGA2, ITGA2B, ITGA3, ITGA4, ITGA5, ITGA6, ITGA7, ITGA8, ITGA9, ITGAD, ITGAE, ITGAL, ITGAM, ITGAV, ITGAX, ITGB1, ITGB2, ITGB3, ITGB4, ITGB5, ITGB6, ITGB7, ITGB8, ITGBL1, ITIH1, ITIH2, ITIH3, ITIH4, ITIH5, ITIH6, ITLN1, ITLN2, ITPRIP, ITPRIPL1, ITPRIPL2, IZUMO1, IZUMO1R, IZUMO2, IZUMO3, IZUMO4, JAG1, JAG2, JAM2, JAM3, JAML
38. JCHAIN, JMJD8, JTB, KANTR, KAZALD1, KCNJ5-AS1, KCP, KCT2, KDR, KDSR, KERA, KIAA0319, KIAA2013, KIR2DL1, KIR2DL2, KIR2DL3, KIR2DL4, KIR2DL5A, KIR2DL5B, KIR2DS1, KIR2DS2, KIR2DS3, KIR2DS4, KIR2DS5, KIR3DL1, KIR3DL2, KIR3DL3, KIR3DS1, KIR3DX1, KIRREL1, KIRREL2, KIRREL3, KISS1, KIT, KITLG, KL, KLHL11, KLK1, KLK10, KLK11, KLK12, KLK13, KLK14, KLK15, KLK2, KLK3, KLK4, KLK5, KLK6, KLK7
39. KLK8, KLK9, KLKB1, KNG1, KREMEN1, KREMEN2, KRT10-AS1, KRTDAP, L1CAM, LACRT, LAG3, LAIR1, LAIR2, LALBA, LAMA1, LAMA2, LAMA3, LAMA4, LAMA5, LAMB1, LAMB2, LAMB3, LAMB4, LAMC1, LAMC2, LAMC3, LAMP1, LAMP2, LAMP3, LAMP5, LAS2, LAYN, LBP, LCAT, LCN1, LCN10, LCN12, LCN15, LCN1P1, LCN2, LCN6, LCN8, LCN9, LCT, LCTL, LDLR, LDLRAD2, LDLRAD3, LEAP2, LECT2
40. LEFTY1, LEFTY2, LEG1, LEP, LEPR, LGALS3BP, LGI1, LGI2, LGI3, LGI4, LGMN, LGR4, LGR5, LGR6, LHB, LHCGR, LHFPL1, LHFPL6, LIF, LIFR, LILRA1, LILRA2, LILRA3, LILRA4, LILRA5, LILRA6, LILRB1, LILRB2, LILRB3, LILRB4, LILRB5, LINC00305, LINC03122, LINGO1, LINGO2, LINGO3, LINGO4, LIPA, LIPC, LIPF, LIPG, LIPH, LIPI, LIPK, LIPM, LIPN, LLCFC1, LMAN1, LMAN1L, LMAN2
41. LMAN2L, LMTK3, LOX, LOXL1, LOXL2, LOXL3, LOXL4, LPA, LPAL2, LPL, LPO, LRCOL1, LRFN1, LRFN2, LRFN3, LRFN4, LRFN5, LRG1, LRIG1, LRIG2, LRIG3, LRIT1, LRIT2, LRIT3, LRP1, LRP10, LRP11, LRP12, LRP1B, LRP2, LRP3, LRP4, LRP5, LRP6, LRP8, LRPAP1, LRRC15, LRRC17, LRRC19, LRRC24, LRRC25, LRRC26, LRRC3, LRRC32, LRRC37A, LRRC37A2, LRRC37A3, LRRC37B, LRRC38, LRRC3B
42. LRRC3C, LRRC4, LRRC4B, LRRC4C, LRRC52, LRRC55, LRRC70, LRRN1, LRRN2, LRRN3, LRRN4, LRRN4CL, LRRTM1, LRRTM2, LRRTM3, LRRTM4, LRTM1, LRTM2, LSAMP, LTA, LTBP1, LTBP2, LTBP3, LTBP4, LTBR, LTF, LTK, LUM, LUZP2, LY6D, LY6E, LY6G5B, LY6G5C, LY6G6C, LY6G6D, LY6G6F, LY6H, LY6K, LY6L, LY6S, LY75, LY86, LY9, LY96, LYG1, LYG2, LYNX1, LYPD1, LYPD2, LYPD3
43. LYPD4, LYPD5, LYPD6, LYPD6B, LYPD8, LYVE1, LYZ, LYZL1, LYZL2, LYZL4, LYZL6, M6PR, MADCAM1, MAG, MAGT1, MALRD1, MAMDC2, MAMDC4, MAN2B1, MAN2B2, MANBA, MANF, MANSC1, MANSC4, MARCHF4, MARCOL, MASP1, MASP2, MATN1, MATN2, MATN3, MATN4, MBL2, MBTPS1, MCAM, MCFD2, MDGA1, MDGA2, MDK, MEGF10, MEGF11, MEGF6, MEGF8, MEGF9, MELTF, MENT, MEP1A, MEP1B, MEPE, MERTK
44. MESD, MET, METRN, METRNL, METTL24, METTL9, MFAP2, MFAP3, MFAP3L, MFAP4, MFAP5, MFGE8, MGP, MIA, MIA2, MIA3, MICA, MICB, MILR1, MINPP1, MLEC, MLN, MMP1, MMP10, MMP11, MMP12, MMP13, MMP14, MMP15, MMP16, MMP17, MMP19, MMP2, MMP20, MMP21, MMP24, MMP25, MMP26, MMP27, MMP28, MMP3, MMP7, MMP8, MMP9, MMRN1, MMRN2, MOG, MOXD1, MOXD2P, MPEG1
45. MPIG6B, MPL, MPO, MPZ, MPZL1, MPZL2, MPZL3, MR1, MRC1, MRC2, MSLN, MSLNL, MSMB, MSMP, MSRB3, MST1, MST1L, MST1R, MSTN, MTCL3, MTTP, MUC1, MUC12, MUC13, MUC15, MUC17, MUC19, MUC2, MUC20, MUC21, MUC22, MUC3A, MUC3B, MUC4, MUC5AC, MUC5B, MUC6, MUC7, MUCL1, MUCL3, MUSK, MXRA5, MXRA8, MYDGF, MYOC, MYZAP, MZB1, NAAA, NAGA, NAGLU
46. NAGPA, NAPSA, NBL1, NCAM1, NCAM2, NCAN, NCLN, NCR1, NCR2, NCR3, NCR3LG1, NCSTN, NDNF, NDP, NECTIN1, NECTIN2, NECTIN3, NECTIN4, NEGR1, NELL1, NELL2, NEMP1, NEMP2, NENF, NEO1, NETO1, NETO2, NEU1, NFAM1, NFASC, NGF, NGFR, NGRN, NHLRC3, NICOL1, NID1, NID2, NKAIN1, NLGN1, NLGN2, NLGN3, NLGN4X, NLGN4Y, NMB, NMS, NMU, NODAL, NOG, NOMO1, NOMO2
47. NOMO3, NOTCH1, NOTCH2, NOTCH2NLB, NOTCH2NLR, NOTCH3, NOTCH4, NOTUM, NPB, NPC1, NPC1L1, NPC2, NPDC1, NPFF, NPHS1, NPIPB15, NPIPB7, NPNT, NPPA, NPPB, NPPC, NPR1, NPR2, NPR3, NPS, NPTN, NPTX1, NPTX2, NPVF, NPW, NPY, NRCAM, NRDC, NRN1, NRN1L, NRP1, NRP2, NRROS, NRTN, NRXN1, NRXN2, NRXN3, NT5E, NTF3, NTF4, NTM, NTN1, NTN3, NTN4, NTN5
48. NTNG1, NTNG2, NTRK1, NTRK2, NTRK3, NTS, NUCB1, NUCB2, NUP210, NUP210L, NXPE1, NXPE3, NXPE4, NXPH1, NXPH2, NXPH3, NXPH4, NYX, OAF, OBP2A, OBP2B, OC90, ODAM, ODAPH, OGN, OIT3, OLFM1, OLFM2, OLFM3, OLFM4, OLFML1, OLFML2A, OLFML2B, OLFML3, OMD, OMG, OOSP1, OOSP2, OOSP3, OOSP4A, OOSP4B, OPCML, OPRPN, OPTC, ORM1, ORM2, OS9, OSCAR, OSM, OSMR
49. OSTM1, OSTN, OTOA, OTOG, OTOGL, OTOL1, OTOR, OTOS, OVCH1, OVCH2, OVGP1, OVOS1, OXNAD1, OXT, P3H1, P3H2, P3H3, P3H4, P4HA1, P4HA2, P4HA3, P4HB, PAEP, PAM, PAMR1, PAPLN, PAPPA, PAPPA2, PARM1, PATE1, PATE2, PATE3, PATE4, PCDH1, PCDH10, PCDH11X, PCDH11Y, PCDH12, PCDH15, PCDH17, PCDH18, PCDH19, PCDH20, PCDH7, PCDH8, PCDH9, PCDHA1, PCDHA10, PCDHA11, PCDHA12
50. PCDHA13, PCDHA2, PCDHA3, PCDHA4, PCDHA5, PCDHA6, PCDHA7, PCDHA8, PCDHA9, PCDHAC1, PCDHAC2, PCDHB1, PCDHB10, PCDHB11, PCDHB12, PCDHB13, PCDHB14, PCDHB15, PCDHB16, PCDHB2, PCDHB3, PCDHB4, PCDHB5, PCDHB6, PCDHB7, PCDHB8, PCDHB9, PCDHGA1, PCDHGA10, PCDHGA11, PCDHGA12, PCDHGA2, PCDHGA3, PCDHGA4, PCDHGA5, PCDHGA6, PCDHGA7, PCDHGA8, PCDHGA9, PCDHGB1, PCDHGB2, PCDHGB3, PCDHGB4, PCDHGB5, PCDHGB6, PCDHGB7, PCDHGC3, PCDHGC4, PCDHGC5, PCOLCE
51. PCOLCE2, PCSK1, PCSK1N, PCSK2, PCSK4, PCSK5, PCSK6, PCSK7, PCSK9, PCYOX1, PCYOX1L, PDCD1, PDCD1LG2, PDGFA, PDGFB, PDGFC, PDGFD, PDGFRA, PDGFRB, PDGFRL, PDIA2, PDIA3, PDIA4, PDIA5, PDIA6, PDILT, PDPN, PDYN, PEAR1, PEBP4, PECAM1, PENK, PF4, PF4V1, PGA3, PGA4, PGA5, PGAP3, PGAP6, PGC, PGF, PGLYRP1, PGLYRP2, PGLYRP3, PGLYRP4, PI15, PI16, PI3, PIANP, PIGK
52. PIGR, PIGT, PIGX, PIK3IP1, PILRA, PILRB, PINLYP, PIP, PKD1, PKD1L1-AS1, PKD1L2, PKD1L3, PKDCC, PKDREJ, PKHD1, PKHD1L1, PLA1A, PLA2G10, PLA2G12A, PLA2G12B, PLA2G15, PLA2G1B, PLA2G2A, PLA2G2C, PLA2G2D, PLA2G2E, PLA2G2F, PLA2G3, PLA2G5, PLA2G7, PLA2R1, PLAC1, PLAC9, PLAT, PLAU, PLAUR, PLB1, PLBD1, PLBD2, PLEKHH3, PLET1, PLG, PLGLA, PLGLB1, PLOD1, PLOD2, PLOD3, PLTP, PLXDC1, PLXDC2
53. PLXNA1, PLXNA2, PLXNA3, PLXNA4, PLXNB1, PLXNB2, PLXNB3, PLXNC1, PLXND1, PM20D1, PMCH, PMEL, PNLIP, PNLIPRP1, PNLIPRP2, PNLIPRP3, PNOC, PODN, PODNL1, PODXL, PODXL2, POFUT1, POFUT2, POGLUT1, POGLUT2, POGLUT3, POMC, PON1, PON2, PON3, POSTN, PPBP, PPIB, PPT1, PPT2, PPY, PRADC1, PRAP1, PRB1, PRB2, PRB3, PRB4, PRCP, PRDX4, PRELP, PRF1, PRG2, PRG3, PRG4, PRH2
54. PRIMA1, PRKCSH, PRL, PRLH, PRLR, PRND, PRNP, PRNT, PROC, PROCR, PROK1, PROK2, PROM1, PROM2, PROS1, PROZ, PRR27, PRR4, PRRG2, PRRG4, PRRT3, PRRT4, PRSS1, PRSS12, PRSS16, PRSS2, PRSS21, PRSS22, PRSS23, PRSS27, PRSS29P, PRSS3, PRSS33, PRSS35, PRSS36, PRSS37, PRSS38, PRSS3P2, PRSS41, PRSS42P, PRSS47P, PRSS48, PRSS50, PRSS51, PRSS53, PRSS54, PRSS55, PRSS56, PRSS57, PRSS58
55. PRSS8, PRTG, PRTN3, PSAP, PSAPL1, PSCA, PSG1, PSG11, PSG2, PSG3, PSG4, PSG5, PSG6, PSG7, PSG8, PSG9, PSORS1C2, PSPN, PTCRA, PTGDS, PTGFRN, PTGS1, PTGS2, PTH, PTH1R, PTH2, PTH2R, PTHLH, PTK7, PTN, PTPRA, PTPRB, PTPRC, PTPRD, PTPRE, PTPRF, PTPRG, PTPRH, PTPRJ, PTPRK, PTPRM, PTPRN, PTPRN2, PTPRO, PTPRQ, PTPRR, PTPRS, PTPRT, PTPRU, PTPRZ1
56. PTTG1IP, PTTG1IP2, PTX3, PTX4, PVR, PXDN, PXDNL, PYY, PYY2, PYY3, PZP, Q6UXQ8, Q6UXR6, Q6UXU0, Q6UXV3, Q6UY13, Q6ZRU5, Q71RG6, Q8N1Y9, Q8TAT8, Q9N2J8, Q9N2K0, Q9P1C3, QPCT, QRFP, QSOX1, QSOX2, R3HDML, RAET1E, RAET1G, RAET1L, RAMP1, RAMP2, RAMP3, RARRES2, RBAKDN, RBP3, RBP4, RCN1, RCN2, RCN3, RECK, REELD1, REG1A, REG1B, REG3A, REG3G, REG4, RELL1, RELN
57. RELT, REN, RET, RETN, RETNLB, RETSAT, RGMA, RGMB, RIC3, RLN1, RLN2, RLN3, RNASE1, RNASE10, RNASE11, RNASE12, RNASE13, RNASE2, RNASE3, RNASE4, RNASE6, RNASE7, RNASE8, RNASE9, RNASET2, RNF128, RNF13, RNF130, RNF148, RNF149, RNF150, RNF167, RNF43, RNLS, ROBO1, ROBO2, ROBO3, ROBO4, ROR1, ROR2, ROS1, RPN1, RPN2, RS1, RSPO1, RSPO2, RSPO3, RSPO4, RSPRY1, RTBDN
58. RTN4R, RTN4RL1, RTN4RL2, RYK, SAA1, SAA2, SAA4, SARAF, SBSN, SBSPON, SCARF1, SCARF2, SCART1, SCG2, SCG3, SCG5, SCGB1A1, SCGB1C1, SCGB1C2, SCGB1D1, SCGB1D2, SCGB1D4, SCGB2A1, SCGB2A2, SCGB2B2, SCGB3A1, SCGB3A2, SCN1B, SCN2B, SCN3B, SCN4B, SCPEP1, SCPPPQ1, SCRG1, SCT, SCTR, SCUBE1, SCUBE2, SCUBE3, SDC1, SDC2, SDC4, SDF2, SDF2L1, SDF4, SDIM1, SDK1, SDK2, SECTM1, SEL1L
59. SEL1L2, SELE, SELENOF, SELENOM, SELENON, SELENOP, SELENOT, SELL, SELP, SELPLG, SEMA3A, SEMA3B, SEMA3C, SEMA3D, SEMA3E, SEMA3F, SEMA3G, SEMA4A, SEMA4B, SEMA4C, SEMA4D, SEMA4F, SEMA4G, SEMA5A, SEMA6A, SEMA6B, SEMA6C, SEMA6D, SEMA7A, SEMG1, SEMG2, SERPINA1, SERPINA10, SERPINA11, SERPINA12, SERPINA13P, SERPINA2, SERPINA3, SERPINA4, SERPINA5, SERPINA6, SERPINA7, SERPINA9, SERPINB2, SERPINC1, SERPIND1, SERPINE1, SERPINE2, SERPINE3, SERPINF1
60. SERPINF2, SERPING1, SERPINH1, SERPINI1, SERPINI2, SEZ6, SEZ6L, SEZ6L2, SFRP1, SFRP2, SFRP4, SFRP5, SFTA2, SFTPA1, SFTPA2, SFTPB, SFTPD, SGCA, SGSH, SHBG, SHH, SHISA2, SHISA3, SHISA4, SHISA5, SHISA6, SHISA7, SHISA8, SHISA9, SHISAL1, SIAE, SIDT1, SIDT2, SIGLEC1, SIGLEC10, SIGLEC11, SIGLEC12, SIGLEC14, SIGLEC15, SIGLEC16, SIGLEC5, SIGLEC6, SIGLEC7, SIGLEC8, SIGLEC9, SIL1, SIRPA, SIRPB1, SIRPB2, SIRPD
61. SIRPG, SIT1, SLAMF1, SLAMF6, SLAMF7, SLAMF8, SLAMF9, SLC10A5, SLC24A1, SLC24A3, SLC24A4, SLC24A5, SLC35F6, SLC39A10, SLC39A14, SLC39A4, SLC39A5, SLC39A6, SLC39A8, SLC46A3, SLC66A3, SLC8A1, SLC8A2, SLC8A3, SLC8B1, SLC9A3, SLIT1, SLIT2, SLIT3, SLITRK1, SLITRK2, SLITRK3, SLITRK4, SLITRK5, SLITRK6, SLPI, SLURP1, SLURP2, SMIM24, SMIM30, SMIM7, SMIM9, SMO, SMOC1, SMOC2, SMPD1, SMPDL3A, SMPDL3B, SMR3A, SMR3B
62. SNED1, SNORC, SOD3, SORCS1, SORCS2, SORCS3, SORL1, SORT1, SOST, SOSTDC1, SOWAHA, SPACA1, SPACA4, SPACA5B, SPACA6, SPACA7, SPADH, SPAG11A, SPAG11B, SPAM1, SPARC, SPARCL1, SPATA20, SPATA6, SPESP1, SPINK1, SPINK13, SPINK14, SPINK2, SPINK4, SPINK5, SPINK6, SPINK7, SPINK8, SPINK9, SPINT1, SPINT2, SPINT3, SPINT4, SPN, SPOCK1, SPOCK2, SPOCK3, SPON1, SPON2, SPP1, SPP2, SPPL2A, SPPL2B, SPPL2C
63. SPRN, SPX, SRGN, SRL, SRPX, SRPX2, SSBP3-AS1, SSC4D, SSC5D, SSPOP, SSR1, SSR2, SSR4, SST, STAB1, STAB2, STATH, STC1, STC2, STIM1, STIM2, STRC, STRCP1, STS, SUCO, SULF1, SULF2, SUMF1, SUMF2, SUSD1, SUSD2, SUSD4, SUSD5, SUSD6, SVEP1, SYCN, TAC1, TAC3, TAC4, TACSTD2, TAFA1, TAFA2, TAFA3, TAFA4, TAFA5, TAPBP, TAPBPL, TARM1, TAS1R1, TAS1R2
64. TAS1R3, TCN1, TCN2, TCTN1, TCTN2, TCTN3, TECTA, TECTB, TEK, TEX101, TEX46, TEX50, TEX51, TF, TFF1, TFF2, TFF3, TFPI, TFPI2, TG, TGFA, TGFB1, TGFB2, TGFB3, TGFBI, TGFBR1, TGFBR2, TGFBR3, TGFBR3L, TGOLN2, THBD, THBS1, THBS2, THBS3, THBS4, THEM6, THPO, THSD1, THSD4, THSD7A, THSD7B, THSD8, THY1, TIE1, TIGIT, TIMD4, TIMP1, TIMP2, TIMP3, TIMP4
65. TINAGL1, TLCD1, TLL1, TLL2, TLR1, TLR10, TLR2, TLR3, TLR4, TLR5, TLR6, TLR7, TLR8, TLR9, TM2D1, TM2D2, TM2D3, TM7SF3, TM9SF1, TM9SF2, TM9SF3, TM9SF4, TMCO3, TMDD1, TMED1, TMED10, TMED2, TMED3, TMED4, TMED5, TMED6, TMED7, TMED9, TMEFF1, TMEFF2, TMEM109, TMEM119, TMEM123, TMEM130, TMEM131, TMEM131L, TMEM132A, TMEM132C, TMEM132D, TMEM132E, TMEM139, TMEM154, TMEM158, TMEM161A, TMEM165
66. TMEM167A, TMEM167B, TMEM178A, TMEM178B, TMEM182, TMEM190, TMEM207, TMEM210, TMEM213, TMEM217B, TMEM219, TMEM235, TMEM25, TMEM256, TMEM273, TMEM276, TMEM35B, TMEM41A, TMEM52, TMEM52B, TMEM59, TMEM59L, TMEM67, TMEM81, TMEM87A, TMEM87B, TMEM89, TMEM9, TMEM92, TMEM95, TMEM9B, TMIE, TMIGD1, TMIGD2, TMPRSS12, TMT1A, TMT1B, TMX1, TMX2, TMX3, TMX4, TNC, TNFAIP6, TNFRSF10A, TNFRSF10B, TNFRSF10C, TNFRSF10D, TNFRSF11A, TNFRSF11B, TNFRSF12A
67. TNFRSF14, TNFRSF18, TNFRSF19, TNFRSF1A, TNFRSF1B, TNFRSF21, TNFRSF25, TNFRSF4, TNFRSF6B, TNFRSF8, TNFRSF9, TNN, TNR, TNS4, TNXB, TOR1A, TOR1B, TOR2A, TOR3A, TP53I13, TPBG, TPBGL, TPO, TPP1, TPSAB1, TPSB2, TPSD1, TPSG1, TRA, TRABD2A, TRABD2B, TRAV1-1, TRAV1-2, TRAV10, TRAV12-1, TRAV12-2, TRAV12-3, TRAV13-1, TRAV13-2, TRAV14DV4, TRAV16, TRAV17, TRAV18, TRAV19, TRAV2, TRAV20, TRAV21, TRAV22, TRAV23DV6, TRAV24
68. TRAV25, TRAV26-1, TRAV26-2, TRAV27, TRAV29DV5, TRAV3, TRAV30, TRAV34, TRAV35, TRAV36DV7, TRAV38-1, TRAV38-2DV8, TRAV39, TRAV4, TRAV40, TRAV41, TRAV5, TRAV6, TRAV7, TRAV8-1, TRAV8-2, TRAV8-3, TRAV8-4, TRAV8-6, TRAV9-1, TRAV9-2, TRB, TRBV10-1, TRBV10-2, TRBV10-3, TRBV11-1, TRBV11-2, TRBV11-3, TRBV12-3, TRBV12-4, TRBV12-5, TRBV13, TRBV14, TRBV16, TRBV17, TRBV18, TRBV19, TRBV2, TRBV20-1, TRBV23-1, TRBV24-1, TRBV25-1, TRBV27, TRBV28, TRBV29-1
69. TRBV3-1, TRBV30, TRBV4-1, TRBV4-2, TRBV4-3, TRBV5-1, TRBV5-3, TRBV5-4, TRBV5-5, TRBV5-6, TRBV5-7, TRBV5-8, TRBV6-1, TRBV6-2, TRBV6-3, TRBV6-4, TRBV6-5, TRBV6-6, TRBV6-7, TRBV6-8, TRBV6-9, TRBV7-1, TRBV7-2, TRBV7-3, TRBV7-4, TRBV7-6, TRBV7-7, TRBV7-8, TRBV7-9, TRBV9, TRDV1, TRDV2, TRDV3, TREH, TREM1, TREM2, TREML1, TREML2, TREML4, TRGV1, TRGV10, TRGV11, TRGV2, TRGV3, TRGV4, TRGV5, TRGV8, TRGV9, TRH, TRIL
70. TSHB, TSHR, TSKU, TSLP, TSPEAR, TTR, TUG1, TUSC3, TWSG1, TXNDC12, TXNDC15, TXNDC16, TXNDC5, TYR, TYRO3, TYROBP, TYRP1, UBAC2, UCMA, UCN, UCN2, UCN3, UGGT1, UGGT2, UGT1A1, UGT1A10, UGT1A3, UGT1A4, UGT1A5, UGT1A6, UGT1A7, UGT1A8, UGT1A9, UGT2A1, UGT2A3, UGT2B10, UGT2B11, UGT2B15, UGT2B17, UGT2B28, UGT2B4, UGT2B7, UGT3A1, UGT3A2, UGT8, ULBP1, ULBP2, ULBP3, UMOD, UMODL1
71. UNC5A, UNC5B, UNC5C, UNC5D, UPK2, UPK3A, UPK3B, UPK3BL1, UPK3BL2, UQCC4, USH2A, UTS2, UTS2B, VASN, VCAM1, VCAN, VEGFB, VEGFC, VEGFD, VGF, VIP, VIPR1, VIPR2, VIT, VLDLR, VMO1, VNN1, VNN2, VOPP1, VPREB1, VPREB3, VSIG1, VSIG10, VSIG10L, VSIG10L2, VSIG2, VSIG4, VSIG8, VSIR, VSTM1, VSTM2A, VSTM2B, VSTM2L, VSTM4, VSTM5, VTCN1, VTN, VWA1, VWA2, VWA3A
72. VWA5B1, VWA7, VWC2, VWC2L, VWCE, VWDE, VWF, WFDC1, WFDC10A, WFDC10B, WFDC11, WFDC12, WFDC13, WFDC2, WFDC3, WFDC5, WFDC6, WFDC8, WFDC9, WFIKKN1, WFIKKN2, WIF1, WNT1, WNT10A, WNT10B, WNT11, WNT16, WNT2, WNT2B, WNT3, WNT3A, WNT4, WNT5A, WNT5B, WNT6, WNT7A, WNT7B, WNT8A, WNT8B, WNT9A, WNT9B, XCL1, XCL2, XG, XPNPEP2, ZACN, ZAN, ZG16, ZG16B, ZNF22-AS1
73. ZNRF3, ZNRF4, ZP1, ZP2, ZP3, ZP4, ZPBP, ZPBP2, ZPLD1